ergothioneyl-N-demethyllincomycin (cpd46850) in ModelSEED biochemistry

formula C25H44N5O8S, charge 1, mass 574.711; SMILES CCC[C@H]1C[NH2+][C@H](C(=O)N[C@@H]([C@H]2O[C@H](Sc3nc(C[C@@H](C(=O)[O-])[N+](C)(C)C)c[nH]3)[C@H](O)[C@@H](O)[C@H]2O)[C@@H](C)O)C1; InChIKey DKFFQALPITZFKX-UKKAYZACSA-O

MetaCyc CPD-22831

Formed in:
- ergothioneyl-D-alpha-D-lincosamide + (4-propyl-L-prolyl)-[4-propyl-L-proline-carrier protein] <=> H+ + ergothioneyl-N-demethyllincomycin + a holo-[4-propyl-L-proline-carrier protein] (rxn60638)
Consumed in:
- Mycothiol + ergothioneyl-N-demethyllincomycin <=> Ergothioneine + 1-(mycothiol-S-yl)-N-demethyllincomycin (rxn57162)